L-arginine biosynthesis in Endomicrobium trichonymphae

Class: Amino-acid biosynthesis

Sub-pathway: L-arginine from L-ornithine and carbamoyl phosphate
Step 2 of 3: Argininosuccinate synthase, gene argG (TGRD_562), UniProt B1H0L3, EC 6.3.4.5
  L-citrulline + L-aspartate + ATP = 2-(N(omega)-L-arginino)succinate + AMP + diphosphate + H(+) [RHEA:10932]
  Location: Cytoplasm
  Evidence for the pathway: by sequence model

Sub-pathway: N(2)-acetyl-L-ornithine from L-glutamate
Step 2 of 4: Acetylglutamate kinase, gene argB (TGRD_564), UniProt B1H0L5, EC 2.7.2.8
  N-acetyl-L-glutamate + ATP = N-acetyl-L-glutamyl 5-phosphate + ADP [RHEA:14629]
  Location: Cytoplasm
  Evidence for the pathway: by sequence model
Step 3 of 4: N-acetyl-gamma-glutamyl-phosphate reductase, gene argC (TGRD_672), UniProt B1GYR2, EC 1.2.1.38
  N-acetyl-L-glutamate 5-semialdehyde + phosphate + NADP(+) = N-acetyl-L-glutamyl 5-phosphate + NADPH + H(+) [RHEA:21588]
  Location: Cytoplasm
  Evidence for the pathway: by sequence model
